Agonism, Estrogen receptor leads to Increased, Second Messenger Production
Key event relationship 3531, AOP-Wiki
Upstream event: Agonism, Estrogen receptor
Downstream event: Increased, Second Messenger Production

Part of:
- Estrogen receptor activation leading to breast cancer (AOP 200)